MNXR193779: reaction in the MetaNetX namespace

Reaction: P. gingivalis Kdo2-lipid A (penta-acylated, bis-phosphorylated) (MNXM1132813) + H2O (WATER) = P. gingivalis Kdo2-lipid A (penta-acylated, 1-dephosphorylated) (MNXM1132827) + phosphate (MNXM9)
Mass and charge balanced.
Compounds:
- P. gingivalis Kdo2-lipid A (penta-acylated, bis-phosphorylated) (MNXM1132813; metacycM:CPD-24240), C109H196N2O38P2, charge -6, SMILES CCCCCCCCCCCCCCCC(=O)O[C@H](CCCCCCCCCCCC(C)C)CC(=O)N[C@H]1[C@H](OC[C@H]2O[C@H](OP(=O)([O-])[O-])[C@H](NC(=O)C[C@H](O)CCCCCCCCCCCC(C)C)[C@@H](OC(=O)C[C@H](O)CCCCCCCCCCCCC)[C@@H]2O)O[C@H](CO[C@]2(C(=O)[O-])C[C@@H](O[C@]3(C(=O)[O-])C[C@@H](O)[C@@H](O)[C@@H]([C@H](O)CO)O3)[C@@H](O)[C@@H]([C@H](O)CO)O2)[C@@H](OP(=O)([O-])[O-])[C@@H]1OC(=O)C[C@H](O)CCCCCCCCCC(C)C
- H2O (WATER; mnx:WATER), H2O, charge 0, SMILES [H]O[H]
- P. gingivalis Kdo2-lipid A (penta-acylated, 1-dephosphorylated) (MNXM1132827; metacycM:CPD-24256), C109H197N2O35P, charge -4, SMILES CCCCCCCCCCCCCCCC(=O)O[C@H](CCCCCCCCCCCC(C)C)CC(=O)N[C@H]1[C@H](OC[C@H]2O[C@H](O)[C@H](NC(=O)C[C@H](O)CCCCCCCCCCCC(C)C)[C@@H](OC(=O)C[C@H](O)CCCCCCCCCCCCC)[C@@H]2O)O[C@H](CO[C@]2(C(=O)[O-])C[C@@H](O[C@]3(C(=O)[O-])C[C@@H](O)[C@@H](O)[C@@H]([C@H](O)CO)O3)[C@@H](O)[C@@H]([C@H](O)CO)O2)[C@@H](OP(=O)([O-])[O-])[C@@H]1OC(=O)C[C@H](O)CCCCCCCCCC(C)C
- phosphate (MNXM9; chebi:43474), HO4P, charge -2, SMILES [H]OP(=O)([O-])[O-]
EC numbers: 3.1.3.M10

The same reaction in each source database:
- MetaCyc RXN-22261: P. gingivalis Kdo2-lipid A (penta-acylated, bis-phosphorylated) + H2O => P. gingivalis Kdo2-lipid A (penta-acylated, 1-dephosphorylated) + phosphate
